Organism: Homo sapiens
Source: HPA subcellular, main location

Members (97):
1. ABCA12, ACKR3, ACTL10, ACTR10, ADAM10, ANKRD13B, APPL1, ATP1A1, ATP23, BDKRB2, BORCS5, CD93, CHIC2, CSF1R, CTTN, DAB2, DAG1, DBNL, DCHS2, DGKG, DIRAS1, ECSCR, EHBP1L1, EMP3, EXOC3L1, FBXW11, GLDN, GLRA1, GLRA2, GLRA3, GPR171, GPRC5A, HLA-E, ICOSLG, IL11RA, IL15RA, IL17RB, INSR, IQGAP2, ITGAX, ITSN2, KCNA7, KCNS1, LEP, MGAT4C, MPZL1, MSLN, NRP2, PAG1, PCDH15
2. PCDHB16, PCDHGA1, PCDHGA12, PCDHGA2, PCDHGA3, PCDHGA4, PCDHGA5, PCDHGA7, PCDHGA8, PCDHGA9, PCDHGB1, PCDHGB5, PCDHGB6, PCDHGB7, PCDHGC4, PCDHGC5, PGLYRP4, PHEX, PRRG1, RAET1G, RAET1L, RGS8, RIMBP3, RIMBP3B, RIMBP3C, RNF149, ROBO2, RSKR, SGCE, SLC12A2, SLC30A8, SLC38A5, SLC7A4, SMPD2, SPANXN4, SPHK1, SPPL3, STOM, SUMF2, SYT4, TAS2R10, TGM1, TMEM65, TRPM7, ULBP2, ZDHHC20, ZNF10

Category: Plasma membrane;Vesicles